hoxb5b (ZFIN:ZDB-GENE-000823-6)
GO-CAM causal activity model. Organism: Danio rerio.

Annotated activities:
- hoxb5b acts causally upstream of or within cell fate specification [mutant phenotype: PMID 11440248]
- hoxb5b acts causally upstream of or within cardioblast differentiation [mutant phenotype: PMID 19081079]
- hoxb5b acts causally upstream of or within heart development [genetic interaction: PMID 23990796]
- hoxb5b acts causally upstream of or within brain development [mutant phenotype: PMID 11440248]